Pathway figure: Putative metabolic pathway involved in the synthesis of rhamnolipid in genome of P
Paper: Pseudomonas rhizophila S211, a New Plant Growth-Promoting Rhizobacterium with Potential in Pesticide-Bioremediation. Wafa Hassen, et al. Front Microbiol. 2018;9:34. PMC5829100, F4

Caption: Putative metabolic pathway involved in the synthesis of rhamnolipid in genome of P. rhisophila S211. Pgm, Phosphoglucomutase, EC 5.4.2.2; RmlA, Glucose-1-phosphate thymidylyltransferase, EC 2.7.7.24; RmlB, dTDP-glucose 4,6-dehydratase, EC 4.2.1.46; RmlC, dTDP-4-dehydrorhamnose 3,5-epimerase, EC 5.1.3.13; RmlD, dTDP-4-dehydrorhamnose reductase, EC 1.1.1.133; RhlB and RhlC, Glycosyltransferase, EC 2.4.1.; PhaG, (R)-3-hydroxydecanoyl-ACP:CoA transacylase PhaG (3-hydroxyacyl-CoA-acyl carrier protein transferase), EC 2.4.1.-; PhaC1/2: Polyhydroxyalkanoic acid synthases, EC 2.3.1-; ACCC, Acetyl-coenzyme A carboxyl transferase alpha chain, EC 6.4.1.2; FabD, Malonyl CoA-acyl carrier protein transacylase, EC 2.3.1.39; Fab H, 3-oxoacyl-[acyl-carrier-protein] synthase, KASIII, EC 2.3.1.180; FabB/F, 3-oxoacyl-[ACP] synthase, EC 2.3.1.41; FabG, 3-oxoacyl-[acyl-carrier protein] reductase, EC 1.1.1.100.
